NAV1
Organism: Homo sapiens
Identifier: Q8NEY1
Protein name: Neuron navigator 1

Regulation collected from pathway and interaction resources:
- HIF1A (Hypoxia-inducible factor 1-alpha) regulates transcription of NAV1 [HTRIdb, PAZAR, ReMap, DoRothEA confidence B; PMID 19828020]
- PAX6 (Paired box protein Pax-6) induces transcription of NAV1 [ExTRI, NTNU.Curated; PMID 23342162]
- Binding partners, no direction known: APC [SPIKE; PMID 20936779]; TBC1D4 [HPRD, SPIKE; PMID 12421765, 17145710]

Intercellular roles and location: intracellular
NetPath pathways: Thymic stromal lymphopoietin (TSLP)